Candidate Homo sapiens genes, from OCR of the figure and alias matching: SIRT1, PRKAG2, PRKAA1, PRKAA2, PRKAB1, PRKAB2, PRKAG1, PRKAG3, PDE1A, PDE2A, PDE4A, PDE4D, PDE8A, PDE6B, PDE8B, PDE1C, PDE3A, PDE3B, PDE4B, PDE4C, PDE6A, PDE6C, PDE7A, PDE9A, PDE1B, PDE10A, PDE7B, PDE11A, PPP3R2, PPP3CA, PPP3CB, PPP3CC, PPP3R1, PRKACG, PRKAR1A, PRKAR2A, PRKAR2B, PRKACA, PRKACB, PRKAR1B, MFAP1

Caption: Hypothetical pathways for induction of mitochondrial fragmentation by NAM or SIRT1 activation. NAM treatment activates SIRT1 and increases AMPK activity. Activated AMPK can activate PDE4B causing conversion of cAMP to AMP, which downregulates PKA activity. As a consequence, Drp1 phosphorylation level decreases, and thereby mitochondria become fragmented. This mitochondrial fragmentation may lead to elevation of cytosolic Ca2+, which drives calcineurin activation and Drp1 dephosphorylation. This cycle of Drp1 hypo-phosphorylation—mitochondrial fragmentation—Ca2+ elevation—Drp1 dephosphorylation could accelerate mitochondrial fragmentation as well as sustain this state of mitochondria. This pathway of mitochondrial fragmentation (blue arrows) is also mobilized by direct activation of SIRT1 and AMPK. In coordination with autophagy activation, this SIRT1-mediated mitochondrial fragmentation would facilitate mitophagy. Dash arrows indicate the parts of the pathway that are not demonstrated clearly in this study.
Paper: Nicotinamide Treatment Facilitates Mitochondrial Fission through Drp1 Activation Mediated by SIRT1-Induced Changes in Cellular Levels of cAMP and Ca2+. Seon Beom Song, et al. Cells. 2021 Mar;10(3):612. PMC7999186, F7
Pathway figure: Hypothetical pathways for induction of mitochondrial fragmentation by NAM or SIRT1 activation
